Lipa mouse PMID:29599133
Organism: Mus musculus
Type: Gene Ontology causal activity model

Activities:
1. activity of Lipa [PMID 29599133]
   occurs in: peritoneal macrophage [PMID 29599133]
   is causally upstream of or within cholesterol transport [PMID 29599133]

2. activity of Lipa [PMID 29599133]
   occurs in: peritoneal macrophage [PMID 29599133]
   is causally upstream of or within gene expression [PMID 29599133]

3. activity of Lipa [PMID 29599133]
   occurs in: peritoneal macrophage [PMID 29599133]
   is causally upstream of or within lipid metabolic process [PMID 29599133]

4. activity of Lipa [PMID 29599133]
   occurs in: peritoneal macrophage [PMID 29599133]
   is causally upstream of or within cholesterol biosynthetic process [PMID 29599133]

5. activity of Lipa [PMID 29599133]
   occurs in: peritoneal macrophage [PMID 29599133]
   is causally upstream of or within response to lipid [PMID 29599133]

6. activity of Lipa [PMID 29599133]
   occurs in: peritoneal macrophage [PMID 29599133]
   is causally upstream of or within cholesterol efflux [PMID 29599133]

Gene products: Lipa